MNXR106793: choline:oxygen 1-oxidoreductase

Reaction: betaine aldehyde (MNXM457) + H2O2 (MNXM732620) = O2 (MNXM735438) + choline (MNXM90)
Mass and charge balanced.
Compounds:
- betaine aldehyde (MNXM457; chebi:15710), C5H12NO, charge 1, SMILES C[N+](C)(C)CC=O
- H2O2 (MNXM732620; chebi:16240), H2O2, charge 0, SMILES [H]OO[H]
- O2 (MNXM735438; chebi:15379), O2, charge 0, SMILES O=O
- choline (MNXM90; chebi:15354), C5H14NO, charge 1, SMILES C[N+](C)(C)CCO
EC numbers: 1.1.3.17 (choline oxidase)

The same reaction in each source database:
- KEGG R01022 (choline:oxygen 1-oxidoreductase): Choline + Oxygen <=> Betaine aldehyde + Hydrogen peroxide
- MetaCyc CHOLINE-OXIDASE-RXN (choline oxidase; choline:oxygen 1-oxidoreductase): choline + dioxygen => betaine aldehyde + hydrogen peroxide
- Rhea 13505: choline + O2 = betaine aldehyde + H2O2
- SABIO-RK 1311: O2 + Choline = H2O2 + Betaine aldehyde
- ModelSEED rxn00752 (Choline:oxygen 1-oxidoreductase; R01022; choline oxidase; choline:oxygen 1-oxidoreductase): O2 + Choline = H2O2 + Betaine aldehyde
- VMH CHOLOOR: O2 + Choline => Hydrogen peroxide + betaine aldehyde
